Caption: Osteoblast senescence‐related signalling pathway
Paper: Addressing osteoblast senescence: Molecular pathways and the frontier of anti‐ageing treatments. Zhengdong Zhang, et al. Clin Transl Med. 2025 Jul;15(7). PMC12274116, F4
Pathway figure: Addressing osteoblast senescence: Molecular pathways and the frontier of anti‐ageing treatments
